MNXR143937: N-acetylneuraminate lyase

Reaction: N-acetyl-beta-neuraminate (MNXM1106047) = pyruvate (MNXM23) + N-acetyl-beta-D-mannosamine (MNXM731438)
Mass and charge balanced.
Compounds:
- N-acetyl-beta-neuraminate (MNXM1106047; chebi:58705), C11H18NO9, charge -1, SMILES CC(=O)N[C@H]1[C@H]([C@H](O)[C@H](O)CO)O[C@](O)(C(=O)[O-])C[C@@H]1O
- pyruvate (MNXM23; chebi:15361), C3H3O3, charge -1, SMILES CC(=O)C(=O)[O-]
- N-acetyl-beta-D-mannosamine (MNXM731438; chebi:63154), C8H15NO6, charge 0, SMILES CC(=O)N[C@H]1[C@@H](O)[C@H](O)[C@@H](CO)O[C@H]1O
EC numbers: 4.1.3.3 (N-acetylneuraminate lyase)

The same reaction in each source database:
- ModelSEED rxn42933: N-Acetyl-beta-neuraminate = Pyruvate + N-acetyl-beta-D-mannosamine
